Protein: Steap4 (STEAP family member 4)
Species: Mus musculus
Database: PhosphoSitePlus regulatory sites
Protein type: EC 1.16.1.-; Membrane protein, integral; Membrane protein, multi-pass; Oxidoreductase
UniProt: Q923B6

Modified sites with a known effect (2):
- K18 ubiquitylation: LTTDSSEkQGVVCIF | function: protein degradation | PMID 35747386
- K97 ubiquitylation: TELVDYLkGKVLVDV | domain F420_oxidored | function: protein degradation | PMID 35747386
